4-hydroxypyridine degradation

Organisms with evidence: not recorded in this copy
Source: MetaCyc

Reactions in order:
1. reaction without a stored equation (RXN-23667)
2. reaction without a stored equation (RXN-23666)
3. reaction without a stored equation (RXN-23665)
4. reaction without a stored equation (RXN-23664)
5. reaction without a stored equation (RXN-23668)
6. reaction without a stored equation (RXN-23669)

Identifier: PWY-8432
Pathway class: Aromatic Compound Degradation
Expected taxonomic range: Bacteria
